MNXR200345: reaction in the MetaNetX namespace

Reaction: phaneroxanthin + a reduced two electron carrier = dinoxanthin + Acceptor
Not balanced or not checked.

The same reaction in each source database:
- MetaCyc RXN-23873: phaneroxanthin + a reduced two electron carrier => dinoxanthin + an oxidized electron carrier
